Pathway figure: Glyceollin biosynthetic pathway in soybean
Paper: The WRKY Family Transcription Factor GmWRKY72 Represses Glyceollin Phytoalexin Biosynthesis in Soybean. Jie Lin, et al. Plants (Basel). 2024 Nov;13(21). PMC11548433, F1

Caption: The glyceollin biosynthetic pathway in soybean. CHR, chalcone reductase; CHI, chalcone isomerase; IFS, isoflavone synthase; PTS, pterocarpan synthase; P6αH, dihydroxypterocarpan-6α-hydroxylase; G4DT, trihydroxypterocarpan dimethylallyltransferase; G2DT, dimethylallylpyrophosphate:trihydroxypterocarpan dimethylallyl transferase; GLS, glyceollin synthase
